guanine nucleotide-binding protein G(q) subunit alpha
KEGG ortholog K04634
Symbol: GNAQ

[Pathways]
Rap1 signaling pathway (map04015)
Calcium signaling pathway (map04020)
cGMP-PKG signaling pathway (map04022)
Chemokine signaling pathway (map04062)
Sphingolipid signaling pathway (map04071)
Hormone signaling (map04081)
Neuroactive ligand signaling (map04082)
Adrenergic signaling in cardiomyocytes (map04261)
Vascular smooth muscle contraction (map04270)
Axon regeneration (map04361)
Apelin signaling pathway (map04371)
Gap junction (map04540)
Platelet activation (map04611)
Circadian entrainment (map04713)
Long-term potentiation (map04720)
Retrograde endocannabinoid signaling (map04723)
Glutamatergic synapse (map04724)
Cholinergic synapse (map04725)
Serotonergic synapse (map04726)
Dopaminergic synapse (map04728)
Long-term depression (map04730)
Phototransduction - fly (map04745)
Inflammatory mediator regulation of TRP channels (map04750)
map04900 (map04900)
Insulin secretion (map04911)
GnRH signaling pathway (map04912)
Estrogen signaling pathway (map04915)
Melanogenesis (map04916)
Thyroid hormone synthesis (map04918)
Oxytocin signaling pathway (map04921)
Glucagon signaling pathway (map04922)
Renin secretion (map04924)
Aldosterone synthesis and secretion (map04925)
Cortisol synthesis and secretion (map04927)
Parathyroid hormone synthesis, secretion and action (map04928)
GnRH secretion (map04929)
Cushing syndrome (map04934)
Growth hormone synthesis, secretion and action (map04935)
Endocrine and other factor-regulated calcium reabsorption (map04961)
Salivary secretion (map04970)
Gastric acid secretion (map04971)
Pancreatic secretion (map04972)
Alzheimer disease (map05010)
Huntington disease (map05016)
Spinocerebellar ataxia (map05017)
Pathways of neurodegeneration - multiple diseases (map05022)
Yersinia infection (map05135)
Chagas disease (map05142)
African trypanosomiasis (map05143)
Amoebiasis (map05146)
Human cytomegalovirus infection (map05163)
Human immunodeficiency virus 1 infection (map05170)
Pathways in cancer (map05200)

[Diseases]
Sturge-Weber syndrome (H01809)
Congenital capillary malformations (H02946)

[Functional classification]
KEGG Orthology (KO) > Brite Hierarchies > Protein families: signaling and cellular processes > Exosome
KEGG Orthology (KO) > Brite Hierarchies > Protein families: signaling and cellular processes > GTP-binding proteins
Exosome > Exosomal proteins > Exosomal proteins of other body fluids (saliva and urine)
GTP-binding proteins > Heterotrimeric G-proteins > Alpha Subunits > Alpha type 3 (Gq/11) [OT]

[Genes in model organisms]
Homo sapiens (human): GNAQ
Mus musculus (house mouse): Gnaq
Drosophila melanogaster (fruit fly): Galphaq, CG17760, 2R:<12623726..>12625352 CG30054
Caenorhabditis elegans (nematode): egl-30
Rattus norvegicus (rat): Gnaq
Danio rerio (zebrafish): gna11a, gnaq

[References]
Johnson GJ et al. Specificity of G alpha q and G alpha 11 gene expression in platelets and erythrocytes. Expressions of cellular differentiation and species differences. Biochem J 318 ( Pt 3):1023-31 (1996) PMID:8836152
